NADH-ubiquinone oxidoreductase 75 kDa subunit, mitochondrial (gene NDUFS1, UniProt P28331, HMDBP00162, locus 2q33-q34); also called CI-75kD, Complex I-75kD

Organism: Homo sapiens
EC: 7.1.1.2
Location: Mitochondrion inner membrane
General function: Involved in electron carrier activity
Specific function: Core subunit of the mitochondrial membrane respiratory chain NADH dehydrogenase (Complex I) that is believed to belong to the minimal assembly required for catalysis. Complex I functions in the transfer of electrons from NADH to the respiratory chain. The immediate electron acceptor for the enzyme is believed to be ubiquinone (By similarity). This is the largest subunit of complex I and it is a component of the iron-sulfur (IP) fragment of the enzyme. It may form part of the active site crevice where NADH is oxidized.
Domains: Fer2 (PF00111), DUF1982 (PF09326), Molybdopterin (PF00384), NADH-G_4Fe-4S_3 (PF10588)

Reactions
NADH+acceptor = NAD+reduced acceptor (experimental data)

Associated metabolites
Fe2+; NAD; NADH; Sulfide; FAD; QH2; Ubiquinone-1; Ubiquinone-2; Ubiquinol 8; Coenzyme Q10; QH(2)

Pathways
Alzheimer disease (map05010); Huntington disease (map05016); Oxidative phosphorylation (map00190); Parkinson disease (map05012)

Gene Ontology
Biological process: reactive oxygen species metabolic process; apoptotic process; regulation of mitochondrial membrane potential; mitochondrial electron transport, NADH to ubiquinone; ATP metabolic process
Cellular component: mitochondrial respiratory chain complex I; mitochondrial intermembrane space
Component: membrane; cell part
Function: binding; catalytic activity; oxidoreductase activity; oxidoreductase activity, acting on nadh or nadph; nadh dehydrogenase activity; electron carrier activity; nadh dehydrogenase (quinone) activity; nadh dehydrogenase (ubiquinone) activity; metal cluster binding; iron-sulfur cluster binding
Molecular function: 2 iron, 2 sulfur cluster binding; NADH dehydrogenase (ubiquinone) activity; metal ion binding; electron carrier activity; 4 iron, 4 sulfur cluster binding
Process: oxidation reduction; atp synthesis coupled electron transport; cellular metabolic process; metabolic process; respiratory electron transport chain; electron transport chain; generation of precursor metabolites and energy

References
PMID 15815621, PMID 15489334, PMID 12611891, PMID 1935949, PMID 11349233